Pathway: pentose phosphate pathway
Organism: Jannaschia sp. (strain CCS1)

Class: Carbohydrate degradation

Sub-pathway: D-ribose 5-phosphate from D-ribulose 5-phosphate (non-oxidative stage)
Step 1 of 1: Ribose-5-phosphate isomerase A, gene rpiA (Jann_3175), UniProt Q28MH0, EC 5.3.1.6
  aldehydo-D-ribose 5-phosphate = D-ribulose 5-phosphate [RHEA:14657]
  Function: Catalyzes the reversible conversion of ribose-5-phosphate to ribulose 5-phosphate.
  Evidence for the pathway: by sequence model

Sub-pathway: D-glyceraldehyde 3-phosphate and beta-D-fructose 6-phosphate from D-ribose 5-phosphate and D-xylulose 5-phosphate (non-oxidative stage)
Step 2 of 3: Transaldolase, gene tal (Jann_1032), UniProt Q28TL3, EC 2.2.1.2
  D-sedoheptulose 7-phosphate + D-glyceraldehyde 3-phosphate = D-erythrose 4-phosphate + beta-D-fructose 6-phosphate [RHEA:17053]
  Location: Cytoplasm
  Evidence for the pathway: by sequence model
